CSNK1A1 (casein kinase 1 alpha 1)
Homo sapiens, PhosphoSitePlus kinase-substrate dataset

Notation: residue and position, then seven residues on each side, with modifiable residues in lower case

Substrates (65):
- AGO2 (argonaute RISC catalytic component 2): S831 sAEGsHtsGQsNGRD (in vivo and in vitro); S834 GsHtsGQsNGRDHQA (in vivo and in vitro); S828 EHDsAEGsHtsGQsN (in vivo and in vitro); S824 LVDKEHDsAEGsHts (in vivo and in vitro); T830 DsAEGsHtsGQsNGR (in vivo and in vitro)
- APC (APC regulator of Wnt signaling pathway): S1507 FsCsssLsALsLDEP in APC_r (in vitro); S1510 sssLsALsLDEPFIQ (in vitro); S1504 PDGFsCsssLsALsL in APC_r (in vitro); S1505 DGFsCsssLsALsLD in APC_r (in vitro)
- AQP2 (aquaporin 2): S256 REVRRRQsVELHsPQ (in vitro, rat kinase)
- ATF1 (activating transcription factor 1): S47 EsQDSSDsIGssQKA in pKID (in vivo); S36 AQQVSSLsESEEsQD (in vivo); S51 SSDsIGssQKAHGIL in pKID (in vivo); S41 SLsESEEsQDSSDsI (in vivo); S50 DSSDsIGssQKAHGI in pKID (in vivo)
- BACE1 (beta-secretase 1): S498 DDFADDIsLLk____ (in vitro)
- BHLHE40 (basic helix-loop-helix family member e40): S243 GSDTDTDsGYGGESE (in vivo and in vitro)
- BID (BH3 interacting domain death agonist): S64 LQtDGNRsSHsRLGR (in vivo); S67 DGNRsSHsRLGRIEA in BID (in vivo)
- CARD11 (caspase recruitment domain family member 11): S615 RYSFGPSsIHSSSSS (in vivo)
- CBX4 (chromobox 4): T437 ARsIsTPtCLGGsPA (in vivo and in vitro)
- CDC25A (cell division cycle 25A): S82 GssEstDsGFCLDsP (in vivo and in vitro); S79 QRMGssEstDsGFCL (in vivo and in vitro)
- CDH1 (cadherin 1): S844 GsGsEAAsLSsLNsS in CADH_Y-type_LIR (in vivo)
- CDK5 (cyclin dependent kinase 5): S159 GIPVRCYsAEVVTLW in Pkinase (in vitro)
- CREB1 (cAMP responsive element binding protein 1): S142 PRIEEEKsEEETSAP (in vitro); S100 EsEDsQEsVDsVtDs in pKID (in vivo and in vitro); S97 TIAEsEDsQEsVDsV (in vivo); S94 QISTIAEsEDsQEsV (in vivo)
- CTNNB1 (catenin beta 1): S45 GATtTAPsLsGkGNP (in vivo, rat kinase); S45 GATtTAPsLsGkGNP (in vivo and in vitro)
- CTNND1 (catenin delta 1): S268 PQVRVGGssVDLHRF (in vitro); S269 QVRVGGssVDLHRFH (in vitro)
- CTPS2 (CTP synthase 2): S568 LsSsDrysDAsDDsF (in vivo and in vitro)
- DEPTOR (DEP domain containing MTOR interacting protein): T149 kLMsPENtLLQPREE in DEP (in vitro); S287 sMssCGssGyFsssP (in vivo and in vitro); S286 ssMssCGssGyFsss (in vivo and in vitro); S263 RKstsFMsVsPsKEI (in vitro); S291 CGssGyFsssPtLss (in vivo)
- ECE1 (endothelin converting enzyme 1): S36 EDLVDsLsEGDAyPN (in vitro); S34 DEEDLVDsLsEGDAy (in vitro)
- EIF6 (eukaryotic translation initiation factor 6): S175 EDQDELssLLQVPLV in eIF-6 (in vivo); S174 IEDQDELssLLQVPL in eIF-6 (in vivo)
- ERG (ETS transcription factor ERG): S38 TEMTASsssDyGQTs (in vitro); S39 EMTASsssDyGQTsK (in vitro); S37 KTEMTASsssDyGQT (in vitro)
- FADD (Fas associated via death domain): S194 QNRsGAMsPMsWNsD (in vitro, rat kinase); S194 QNRsGAMsPMsWNsD (in vivo)
- FOXG1 (forkhead box G1): S19 MIPKSSFsINSLVPE (in vivo and in vitro)
- FOXO1 (forkhead box O1): S322 PRtssNAstIsGRLs (in vitro); S325 ssNAstIsGRLsPIM (in vitro)
- FOXO4 (forkhead box O4): S268 ssNAsSVsTRLsPLR (in vivo and in vitro); S265 PRSssNAsSVsTRLs (in vivo and in vitro)
- GJA1 (gap junction protein alpha 1): S325 NRMGQAGstIsNsHA in Connexin43 (in vitro); S328 GQAGstIsNsHAQPF in Connexin43 (in vitro); S330 AGstIsNsHAQPFDF in Connexin43 (in vitro)
- HNRNPC (heterogeneous nuclear ribonucleoprotein C): S260 sEGGADDsAEEGDLL (in vivo and in vitro); S253 EtNVkMEsEGGADDs (in vivo and in vitro); S299 EGEDDRDsANGEDDs (in vivo and in vitro)
- HSP90AA1 (heat shock protein 90 alpha family class A member 1): S726 LEGDDDtsRMEEVD_ (in vitro); T725 PLEGDDDtsRMEEVD (in vitro)
- HSP90AB1 (heat shock protein 90 alpha family class B member 1): S718 LEGDEDAsRMEEVD_ (in vitro)
- HSP90B1 (heat shock protein 90 beta family member 1): S347 kPIWQRPskEVEEDE in HSP90 (in vitro, rat kinase)
- HSPA1B (heat shock protein family A (Hsp70) member 1B): T636 GGsGsGPtIEEVD__ (in vitro)
- IFNAR1 (interferon alpha and beta receptor subunit 1): S535 SSQTsQDsGNysNED (in vitro)
- JADE1 (jade family PHD finger 1): S18 EDsDDNGsLsTTWSQ in EPL1 (in vivo and in vitro); S20 sDDNGsLsTTWSQNS in EPL1 (in vivo and in vitro)
- KCNIP3 (potassium voltage-gated channel interacting protein 3): S63 APQGSDSsDSELELS (in vitro)
- KDM1A (lysine demethylase 1A): S687 HVGsTTAsRGELFLF in Amino_oxidase (in vivo)
- LGALS3 (galectin 3): S6 __MADNFsLHDALsG (in vitro, rat kinase); S12 FsLHDALsGSGNPNP (in vitro); S6 __MADNFsLHDALsG (in vivo and in vitro)
- LRP6 (LDL receptor related protein 6): S1490 AILNPPPsPAtERsH (in vitro); T1493 NPPPsPAtERsHytM (in vivo and in vitro); S1607 HLYPPPPsPCTDss_ (in vitro); T1572 EPVPPPPtPRsQyLs (in vitro)
- MALT1 (MALT1 paracaspase): S573 GTEYsAEsLVRNLQW in Peptidase_C14 (in vitro)
- MDM4 (MDM4 regulator of p53): S289 DDLEDSKsLSDDTDV (in vivo and in vitro)
- MYC (MYC proto-oncogene, bHLH transcription factor): S267 PPTtssDsEEEQEDE in Myc_N (in vivo); S82 PLsPsRRsGLCsPSy in Myc_N (in vivo)
- NFAT5 (nuclear factor of activated T cells 5): S158 LLDNsRMsCQDEGCG (in vitro)
- NFATC3 (nuclear factor of activated T cells 3): S180 RSWFsDAssCEsLsH (in vitro, rat kinase); S177 ISsRSWFsDAssCEs (in vitro, rat kinase); S165 RESSLsPsPASSISs (in vitro, rat kinase); S186 AssCEsLsHIYDDVD (in vitro, rat kinase); S181 SWFsDAssCEsLsHI (in vitro, rat kinase); S184 sDAssCEsLsHIYDD (in vitro, rat kinase); T204 NEAAARFtLGsPLts (in vivo and in vitro); S211 tLGsPLtsPGGsPGG (in vivo and in vitro); S215 PLtsPGGsPGGCPGE (in vivo and in vitro); S207 AARFtLGsPLtsPGG (in vivo and in vitro); T210 FtLGsPLtsPGGsPG (in vivo and in vitro)
- NLRP3 (NLR family pyrin domain containing 3): S806 KLVELDLsDNALGDF in LRR_6 (in vivo)
- NR3C2 (nuclear receptor subfamily 3 group C member 2): T800 LPLEDQItLIQYSWM in Hormone_recep (in vivo and in vitro); S936 DSMHDLVsDLLEFCF in Hormone_recep (in vitro)
- OSBP2 (oxysterol binding protein 2): S762 ECSKVMHssPssPsS in Oxysterol_BP (in vitro); S766 VMHssPssPsSDGKQ in Oxysterol_BP (in vitro); S768 HssPssPsSDGKQKT in Oxysterol_BP (in vitro); S763 CSKVMHssPssPsSD in Oxysterol_BP (in vitro)
- PHLPP1 (PH domain and leucine rich repeat protein phosphatase 1): S1379 GSKGLWDsLsVEEAV in PP2C (in vitro); T1363 HVQsVLLtPQDEFFI in PP2C (in vitro); S1359 VPRPHVQsVLLtPQD in PP2C (in vitro); S1381 KGLWDsLsVEEAVEA in PP2C (in vitro)
- PRH1 (proline rich protein HaeIII subfamily 1): S38 VIsDGGDsEQFIDEE in Pro-rich (in vitro, rat kinase); S24 QDLDEDVsQEDVPLV in Pro-rich (in vitro, rat kinase)
- PRKN (parkin RBR E3 ubiquitin protein ligase): S378 AyHEGECsAVFEASG (in vitro); S101 GCEREPQsLTRVDLs (in vitro)
- RAPGEF2 (Rap guanine nucleotide exchange factor 2): S1248 AADsGRGsWTSCSsG (in vivo and in vitro); S1244 ASLDAADsGRGsWTS (in vivo and in vitro)
- RELA (RELA proto-oncogene, NF-kB subunit): S316 FksIMkksPFsGPtD (in vivo)
- RHOB (ras homolog family member B): S185 ALQkRYGsQNGCINC (in vivo and in vitro)
- RORA (RAR related orphan receptor A): S100 CKGFFRRsQQSNATY in zf-C4 (in vivo and in vitro)
- SLC4A1 (solute carrier family 4 member 1 (Diego blood group)): S303 IDAYMAQsRGELLHS in Band_3_cyto (in vitro); T42 AAHDtEAtAtDyHtt (in vitro)
- SNCA (synuclein alpha): T64 EktkEQVtNVGGAVV in Synuclein (in vivo and in vitro); S87 ktVEGAGsIAAATGF in Synuclein (in vitro); S129 NEAyEMPsEEGyQDy in Synuclein (in vivo and in vitro)
- SQSTM1 (sequestosome 1): S349 sskEVDPstGELQsL (in vivo and in vitro)
- SRPK2 (SRSF protein kinase 2): S497 SRtVsAsstGDLPkA (in vitro)
- TARDBP (TAR DNA binding protein): S379 NSYsGsNsGAAIGWG (in vitro); S393 GsAsNAGsGsGFNGG (in vitro); S387 GAAIGWGsAsNAGsG (in vitro); T116 LGLPWkTtEQDLkEY in RRM_1 (in vitro); T25 IPSEDDGtVLLSTVT in TDP43_N (in vitro); S2 ______MsEyIRVTE (in vitro); S409 GssMDskssGWGM__ (in vitro); S242 ADDQIAQsLCGEDLI in RRM_1 (in vitro); S407 GFGssMDskssGWGM (in vitro); S254 DLIIKGIsVHISNAE (in vitro); S305 GLGNNQGsNMGGGMN (in vitro); T88 NKRkMDEtDAssAVk (in vitro); S410 ssMDskssGWGM___ (in vitro); S347 LAsQQNQsGPsGNNQ (in vitro); S395 AsNAGsGsGFNGGFG (in vitro); S273 SNRQLERsGrFGGNP (in vitro); S403 GFNGGFGssMDskss (in vitro); S375 GsGNNSYsGsNsGAA (in vitro); S404 FNGGFGssMDskssG (in vitro); S91 kMDEtDAssAVkVKR (in vitro); S389 AIGWGsAsNAGsGsG (in vitro); S292 NQGGFGNsrGGGAGL (in vitro); S92 MDEtDAssAVkVKRA (in vitro); S342 GMMGMLAsQQNQsGP (in vitro); S183 kLPNSkQsQDEPLRS (in vitro); Y4 ____MsEyIRVTEDE in TDP43_N (in vitro); S369 EPNQAFGsGNNSYsG (in vitro); S377 GNNSYsGsNsGAAIG (in vitro); S350 QQNQsGPsGNNQNQG (in vitro)
- TIAM1 (TIAM Rac1 associated GEF 1): S329 DVNAGEGsEFADsGI (in vitro)
- TP53 (tumor protein p53): S37 NVLsPLPsQAMDDLM in TAD2 (in vitro); T18 EPPLsQEtFsDLWkL in P53_TAD (in vivo); S20 PLsQEtFsDLWkLLP in P53_TAD (in vivo and in vitro)
- TUT1 (terminal uridylyl transferase 1, U6 snRNA-specific): S6 __MAAVDsDVEsLPr (in vivo and in vitro)
- UVRAG (UV radiation resistance associated): S522 QyktPPPsyNSALAQ (in vivo and in vitro)
- VHL (von Hippel-Lindau tumor suppressor): S72 SVNsREPsQVIFCNr in VHL (in vitro)
- YBX1 (Y-box binding protein 1): S176 EkNEGsEsAPEGQAQ (in vivo)
- YWHAQ (tyrosine 3-monooxygenase/tryptophan 5-monooxygenase activation protein theta): S232 LTLWtsDsAGEECDA (in vivo and in vitro)
- YWHAZ (tyrosine 3-monooxygenase/tryptophan 5-monooxygenase activation protein zeta): T232 LTLWtsDtQGDEAEA (in vitro)
- ZRANB1 (zinc finger RANBP2-type containing 1): S209 RWRGsCssGNsQRRS (in vivo and in vitro); T35 RAQRPSGtIItEDPF (in vivo and in vitro)
